Pathway figure: Schematic illustration of tetrapyrrole pathway and regulatory mechanisms of tetrapyrrole biosynthesis in C
Paper: Characterization of Ferredoxin-Dependent Biliverdin Reductase PCYA1 Reveals the Dual Function in Retrograde Bilin Biosynthesis and Interaction With Light-Dependent Protochlorophyllide Oxidoreductase LPOR in Chlamydomonas reinhardtii. Weiqing Zhang, et al. Front Plant Sci. 2018;9:676. PMC5974162, F7

Caption: Schematic illustration of tetrapyrrole pathway and regulatory mechanisms of tetrapyrrole biosynthesis in C. reinhardtii. FLP is a negative regulator of Glu-TR activity. Heme may also feedback inhibit Glu-TR activity, but to a lesser extent. PCYA1 is likely involved in regulation of Chl biosynthesis by direct interaction with LPOR. Additionally, the PCB molecule is exported from chloroplast to cytosol, via yet-to-be identified bilin transporter (red oval). ALA, 5-Aminolevulinic acid; Proto IX, protoporphyrin IX; Mg-Proto IX, magnesium-protoporphyrin IX; Pchlide, protochlorophyllide; Chlide, chlorophyllide; Chl, chlorophyll; BV IXα, biliverdin IXα; PCB, phycocyanobilin; Glu-TR, Glutamyl-tRNA reductase; HMOX1, heme oxygenase 1; PCYA1, phycocyanobilin ferredoxin-dependent biliverdin oxidoreductase; LPOR, light-dependent protochlorophyllide oxidoreductase; DPOR, light-independent protochlorophyllide oxidoreductase.
